Pathway: menaquinone biosynthesis
Organism: Geobacillus stearothermophilus (Bacillus stearothermophilus)

Class: Quinol/quinone metabolism

Member: o-succinylbenzoate synthase, gene menC, UniProt A0A0P0ZBS7, EC 4.2.1.113, 5.1.1.-
  (1R,6R)-6-hydroxy-2-succinyl-cyclohexa-2,4-diene-1-carboxylate = 2-succinylbenzoate + H2O [RHEA:10196]
  N-acetyl-D-methionine = N-acetyl-L-methionine [RHEA:59960] PMID:25875730
  Cofactors: a divalent metal cation
  Evidence for the pathway: by sequence model

Sub-pathway: menaquinol from 1,4-dihydroxy-2-naphthoate
Step 2 of 2: Demethylmenaquinone methyltransferase, gene menG, UniProt O86169, EC 2.1.1.163
  a 2-demethylmenaquinol + S-adenosyl-L-methionine = a menaquinol + S-adenosyl-L-homocysteine + H(+) [RHEA:42640]
  Function: Methyltransferase required for the conversion of demethylmenaquinol (DMKH2) to menaquinol (MKH2).
  Evidence for the pathway: by sequence model
